Pathway: menaquinone biosynthesis
Organism: Bdellovibrio bacteriovorus (strain ATCC 15356 / DSM 50701 / NCIMB 9529 / HD100)

Class: Quinol/quinone metabolism

Member: 2-succinyl-5-enolpyruvyl-6-hydroxy-3-cyclohexene-1-carboxylate synthase, gene menD (Bd3484), UniProt Q6MHQ6, EC 2.2.1.9
  isochorismate + 2-oxoglutarate + H(+) = 5-enolpyruvoyl-6-hydroxy-2-succinyl-cyclohex-3-ene-1-carboxylate + CO2 [RHEA:25593]
  Cofactors: Mg(2+), Mn(2+), thiamine diphosphate
  Evidence for the pathway: by sequence model

Sub-pathway: menaquinol from 1,4-dihydroxy-2-naphthoate
Step 2 of 2: Ubiquinone/menaquinone biosynthesis C-methyltransferase UbiE, gene ubiE (Bd3487), UniProt Q6MHQ3, EC 2.1.1.163, 2.1.1.201
  a 2-demethylmenaquinol + S-adenosyl-L-methionine = a menaquinol + S-adenosyl-L-homocysteine + H(+) [RHEA:42640]
  a 2-methoxy-6-(all-trans-polyprenyl)benzene-1,4-diol + S-adenosyl-L-methionine = a 5-methoxy-2-methyl-3-(all-trans-polyprenyl)benzene-1,4-diol + S-adenosyl-L-homocysteine + H(+) [RHEA:28286]
  Evidence for the pathway: by sequence model
